MNXR151145: 4-carboxymuconolactone carboxy-lyase

Reaction: CO2 (MNXM13) + (4,5-dihydro-5-oxofuran-2-yl)-acetate (MNXM829) = H(+) (MNXM1) + (R)-2-(carboxymethyl)-5-oxo-2,5-dihydro-2-furoate (MNXM726914)
Mass and charge balanced.
EC numbers: 4.1.1.44 (4-carboxymuconolactone decarboxylase)

The same reaction in each source database:
- KEGG R03470 (4-carboxymuconolactone carboxy-lyase): 2-Carboxy-2,5-dihydro-5-oxofuran-2-acetate <=> 2-Oxo-2,3-dihydrofuran-5-acetate + CO2
- MetaCyc 4-CARBOXYMUCONOLACTONE-DECARBOXYLASE-RXN: H+ + (2-carboxy-2,5-dihydro-5-oxofuran-2-yl)-acetate => CO2 + (4,5-dihydro-5-oxofuran-2-yl)-acetate
- Rhea 23348: (R)-2-(carboxymethyl)-5-oxo-2,5-dihydro-2-furoate + H(+) = (4,5-dihydro-5-oxofuran-2-yl)-acetate + CO2
- ModelSEED rxn02483 (4-Carboxymuconolactone carboxy-lyase; (R)-2-carboxy-2,5-dihydro-5-oxofuran-2-acetate carboxy-lyase (4,5-dihydro-5-oxofuran-2-acetate-forming); 2-carboxy-2,5-dihydro-5-oxofuran-2-acetate carboxy-lyase (4,5-dihydro-5-oxofuran-2-acetate-forming); 4-carboxymuconolactone carboxy-lyase; 4-carboxymuconolactone decarboxylase; R03470; gamma-4-carboxymuconolactone decarboxylase; gamma-carboxymuconolactone decarboxylase): H+ + 4-Carboxymuconolactone = CO2 + 3-oxoadipate-enol-lactone
